IMP biosynthesis via salvage pathway in Shigella flexneri

Class: Purine metabolism

Sub-pathway: IMP from hypoxanthine
Step 1 of 1: Hypoxanthine phosphoribosyltransferase, gene hpt (SF0122), UniProt P0A9M4, EC 2.4.2.8
  hypoxanthine + 5-phospho-alpha-D-ribose 1-diphosphate => IMP + diphosphate [RHEA:17973]
  guanine + 5-phospho-alpha-D-ribose 1-diphosphate => GMP + diphosphate [RHEA:25424]
  Cofactors: Mg(2+)
  Location: Cytoplasm
  Evidence for the pathway: by similarity
